Variant: C5 mutation
KEGG variant 727v1, Homo sapiens
Type: Loss of function
Gene: C5  complement C5

Variations:
* mutations; OmimVar: 120900

Networks:
* Complement cascade (nt06513)

Diseases:
* Late complement pathway defects (H00103)

References:
* Wang X et al. Inherited human complement C5 deficiency. Nonsense mutations in exons 1 (Gln1 to Stop) and 36 (Arg1458 to Stop) and compound heterozygosity in three African-American families. J Immunol 154:5464-71 (1995) PMID:7730648
